Curated chemical-gene interactions, Comparative Toxicogenomics Database
Organism: Homo sapiens

The compound metabolite affects the activity of protein:
- TP53 (PMID 35435491)

Compound: Armin (MeSH D001138)
